Pathway figure: Functional Characterization of a 2OGD Involved in Abietane-Type Diterpenoids Biosynthetic Pathway in Salvia miltiorrhiza
Paper: Functional Characterization of a 2OGD Involved in Abietane-Type Diterpenoids Biosynthetic Pathway in Salvia miltiorrhiza. Zhimin Hu, et al. Front Plant Sci. 2022;13:947674. PMC9301305, F1

Caption: Proposed biopathways of tanshinone-related diterpenoid biosynthesis in Salvia miltiorrhiza. Solid arrows indicate the established relationships, and dashed arrows indicate hypothetical relationships.
